MNXR144556: PHCYT_BS

Reaction: 100 CTP + 1,2-diacyl-sn-glycerol 3-phosphate = 100 diphosphate + CDP-diacylglycerol
Not balanced or not checked.
Compounds:
- CTP (MNXM1103718; chebi:37563), C9H12N3O14P3, charge -4, SMILES NC1=NC(=O)N([C@@H]2O[C@H](COP(=O)([O-])OP(=O)([O-])OP(=O)([O-])[O-])[C@@H](O)[C@H]2O)C=C1
- 1,2-diacyl-sn-glycerol 3-phosphate (MNXM1107828; seedM:cpd11422), C5H5O8P*2, charge -2, SMILES [*]C(=O)OCC(COP(=O)([O-])[O-])OC([*])=O
- diphosphate (MNXM11; chebi:33019), HO7P2, charge -3, SMILES [H]OP(=O)([O-])OP(=O)([O-])[O-]
- CDP-diacylglycerol (MNXM732256; seedM:cpd11427), C14H17N3O15P2*2, charge -2, SMILES [*]C(=O)OC[C@H](COP(=O)([O-])OP(=O)([O-])OC[C@H]1O[C@@H](N2C=CC(N)=NC2=O)[C@H](O)[C@@H]1O)OC([*])=O
EC numbers: 2.7.7.41 (phosphatidate cytidylyltransferase)

The same reaction in each source database:
- ModelSEED rxn05272 (PHCYT_BS; phosphatidate cytidylyltransferase): CTP + H+ + 0.01 1,2-diacyl-sn-glycerol 3-phosphate = PPi + 0.01 CDP-diacylglycerol
